(Glc)6 (GlcNAc)1
KEGG glycan G05685

## Properties
* Mass: 1194.1
* Composition: (Glc)6 (GlcNAc)1

## Cross-references
* CCSD
* GlyTouCan: G34002KU
* JCGGDB: JCGG-STR011843
